Pathway: coenzyme A biosynthesis
Organism: Escherichia coli (strain 55989 / EAEC)

Class: Cofactor biosynthesis

Sub-pathway: CoA from (R)-pantothenate
Step 1 of 5: Pantothenate kinase, gene coaA (EC55989_4460), UniProt B7LA72, EC 2.7.1.33
  (R)-pantothenate + ATP = (R)-4'-phosphopantothenate + ADP + H(+) [RHEA:16373]
  Location: Cytoplasm
  Evidence for the pathway: by sequence model
Step 4 of 5: Phosphopantetheine adenylyltransferase, gene coaD (EC55989_4098), UniProt B7L747, EC 2.7.7.3
  (R)-4'-phosphopantetheine + ATP + H(+) = 3'-dephospho-CoA + diphosphate [RHEA:19801]
  Cofactors: Mg(2+)
  Location: Cytoplasm
  Function: Reversibly transfers an adenylyl group from ATP to 4'-phosphopantetheine, yielding dephospho-CoA (dPCoA) and pyrophosphate.
  Evidence for the pathway: by sequence model
